Pathway: adenosylcobalamin biosynthesis
Organism: Psychromonas ingrahamii (strain DSM 17664 / CCUG 51855 / 37)

Class: Cofactor biosynthesis

Sub-pathway: precorrin-2 from uroporphyrinogen III
Step 1 of 1: Siroheme synthase, gene cysG (Ping_0298), UniProt A1SRP9, EC 2.1.1.107, 1.3.1.76, 4.99.1.4
  uroporphyrinogen III + 2 S-adenosyl-L-methionine = precorrin-2 + 2 S-adenosyl-L-homocysteine + H(+) [RHEA:32459]
  precorrin-2 + NAD(+) = sirohydrochlorin + NADH + 2 H(+) [RHEA:15613]
  siroheme + 2 H(+) = sirohydrochlorin + Fe(2+) [RHEA:24360]
  Function: Multifunctional enzyme that catalyzes the SAM-dependent methylations of uroporphyrinogen III at position C-2 and C-7 to form precorrin-2 via precorrin-1. Then it catalyzes the NAD-dependent ring dehydrogenation of precorrin-2 to yield sirohydrochlorin. Finally, it catalyzes the ferrochelation of sirohydrochlorin to yield siroheme.
  Evidence for the pathway: by sequence model

Sub-pathway: sirohydrochlorin from precorrin-2
Step 1 of 1: Siroheme synthase, gene cysG (Ping_0298), UniProt A1SRP9, EC 2.1.1.107, 1.3.1.76, 4.99.1.4
  uroporphyrinogen III + 2 S-adenosyl-L-methionine = precorrin-2 + 2 S-adenosyl-L-homocysteine + H(+) [RHEA:32459]
  precorrin-2 + NAD(+) = sirohydrochlorin + NADH + 2 H(+) [RHEA:15613]
  siroheme + 2 H(+) = sirohydrochlorin + Fe(2+) [RHEA:24360]
  Evidence for the pathway: by sequence model
